BACH2 (BACH transcriptional regulator 2)
Homo sapiens, TRRUST v2

Content: regulatory links found by sentence-based text mining and checked by hand

Repressed targets (1):
- XBP1 (X-box binding protein 1): PMID 24821775

Targets, direction not stated (2):
- BCL2 (BCL2 apoptosis regulator): PMID 18929412
- IL2 (interleukin 2): PMID 18769450
